Curated chemical-gene interactions, Comparative Toxicogenomics Database
Organism: Sus scrofa

The compound results in increased activity of protein:
- GPD1 (PMID 15583048)

Compound: Methoprene (MeSH D008726)
